Possible Homo sapiens genes, matched automatically to the figure's text: SPRED1, SPRED2, BRAF, PDK1

Caption: A: In absence of MEK inhibitor, BRAFV600E activation leads to the ERK1/2-dependent induction of SPRED genes, which block RAS signaling downstream of RTKs in melanoma cells. This results in low PI3K pathway activity. When cells are exposed to genotoxic stress, PUMA is induced and cells undergo apoptosis. B: Application of MEK inhibitor abolishes the expression of SPRED1 and SPRED2 and thereby relieves the negative feedback on RTK signaling. As a result, the PI3K pathway is activated. This prevents the induction of the apoptosis promoter PUMA in response to genotoxic stress and allows enhanced survival and protection from apoptosis.
Paper: The MAPK pathway as an apoptosis enhancer in melanoma. Johannes M. Haydn, et al. Oncotarget. 2014 Jul;5(13):5040-5053. PMC4148120, F7
Pathway figure: MAPK pathway as an apoptosis enhancer in melanoma
